gamma-Aminobutyric Acid
Rattus, Comparative Toxicogenomics Database, MeSH D005680

Interactions in context:
- GAD1 protein results in increased chemical synthesis of gamma-Aminobutyric Acid (PMID 12376704, 15368530)
- GAD2 protein results in increased chemical synthesis of gamma-Aminobutyric Acid (PMID 12376704)
